LRRC8A: innate immunity interactions
Curated in InnateDB. Organism: Homo sapiens.

NME2 physically associates with LRRC8A promoter (physical association; LRRC8A DNA). chromatin immunoprecipitation assay, epithelial cell of lung, lung adenocarcinoma cell line, PMID 25249619